Caption: Role of G6PD in both antioxidant and oxidant formation pathways. The pentose phosphate pathway produces NADPH through G6PD and 6PGD. NADPH supports the antioxidant glutathione pathway in which glutathione reductase (GR) uses NADPH to reduce oxidized glutathione (GSSG) to reduced glutathione (GSH) for use by glutathione peroxidase (GPx) to reduce H2O2 to H2O. On the other hand, NADPH is also used to produce superoxide (O2·−) via NADPH oxidase, uncoupled nitric oxide synthase, and xanthine oxidase. O2·− is converted to H2O2 by O2·− dismutase (SOD), and the overproduction of these reactive oxygen species may adversely affect cell function.
Paper: Impact of glucose-6-phosphate dehydrogenase deficiency on the pathophysiology of cardiovascular disease. Peter A. Hecker, et al. Am J Physiol Heart Circ Physiol. 2013 Feb 15;304(4):H491-H500. PMC3566485, F2
Pathway figure: Role of G6PD in both antioxidant and oxidant formation pathways
